Fam20a (MGI:MGI:2388266)
Organism: Mus musculus
Type: Gene Ontology causal activity model

Annotated activities:
- Fam20a acts causally upstream of or within response to bacterium [expression pattern: PMID 23012479]
- Fam20a acts causally upstream of or within enamel mineralization [mutant phenotype: PMID 22732358]